Organism: Neurospora crassa (strain ATCC 24698 / 74-OR23-1A / CBS 708.71 / DSM 1257 / FGSC 987)

Sub-pathway: spermidine from putrescine
Step 1 of 1: Spermidine synthase, gene spe-3, UniProt Q9Y8H7, EC 2.5.1.16
  S-adenosyl 3-(methylsulfanyl)propylamine + putrescine = S-methyl-5'-thioadenosine + spermidine + H(+) [RHEA:12721]

Pathway: spermidine biosynthesis (amine and polyamine biosynthesis) in Neurospora crassa (strain ATCC 24698 / 74-OR23-1A / CBS 708.71 / DSM 1257 / FGSC 987).
